Reaction: NADH (MNXM10) + 6 H(+) (MNXM1) + 2,6,10,14-tetramethylpentadecanoate (MNXM3342) + formyl-CoA (MNXM738242) = 2-Hydroxyphytanoyl-CoA (MNXM1104772) + NAD(+) (MNXM8) + H2O (WATER)
Mass and charge balanced.
Compounds:
- NADH (MNXM10; chebi:57945), C21H27N7O14P2, charge -2, SMILES NC(=O)C1=CN([C@@H]2O[C@H](COP(=O)([O-])OP(=O)([O-])OC[C@H]3O[C@@H](N4C=NC5=C4N=CN=C5N)[C@H](O)[C@@H]3O)[C@@H](O)[C@H]2O)C=CC1
- H(+) (MNXM1; mnx:PROTON), H, charge 1, SMILES [H+]
- 2,6,10,14-tetramethylpentadecanoate (MNXM3342; chebi:77268), C19H37O2, charge -1, SMILES CC(C)CCCC(C)CCCC(C)CCCC(C)C(=O)[O-]
- formyl-CoA (MNXM738242; chebi:57376), C22H32N7O17P3S, charge -4, SMILES CC(C)(COP(=O)([O-])OP(=O)([O-])OC[C@H]1O[C@@H](N2C=NC3=C2N=CN=C3N)[C@H](O)[C@@H]1OP(=O)([O-])[O-])[C@@H](O)C(=O)NCCC(=O)NCCSC=O
- 2-Hydroxyphytanoyl-CoA (MNXM1104772; keggC:C07343), C41H74N7O18P3S, charge 0, SMILES CC(C)CCC[C@@H](C)CCC[C@@H](C)CCC[C@H](C)C(O)C(=O)SCCNC(=O)CCNC(=O)[C@H](O)C(C)(C)COP(=O)(O)OP(=O)(O)OC[C@H]1O[C@@H](N2C=NC3=C2N=CN=C3N)[C@H](O)[C@@H]1OP(=O)(O)O
- NAD(+) (MNXM8; chebi:57540), C21H26N7O14P2, charge -1, SMILES NC(=O)C1=CC=C[N+]([C@@H]2O[C@H](COP(=O)([O-])OP(=O)([O-])OC[C@H]3O[C@@H](N4C=NC5=C4N=CN=C5N)[C@H](O)[C@@H]3O)[C@@H](O)[C@H]2O)=C1
- H2O (WATER; mnx:WATER), H2O, charge 0, SMILES [H]O[H]

The same reaction in each source database:
- BiGG: 2 H+ + Nicotinamide adenine dinucleotide - reduced + Formyl-CoA(4-) + Pristanic acid = H2O H2O + Nicotinamide adenine dinucleotide + 2-Hydroxyphytanoyl-CoA
- VMH: Nicotinamide adenine dinucleotide + Water + 2-hydroxyphytanoyl-CoA(4-) => 2 h + Nicotinamide adenine dinucleotide - reduced + formyl-CoA(4-) + pristanic acid

Names: Fatty acid alpha oxidation(2-Hydroxyphytanoyl-CoA)(nad)x

Source identifiers: BiGG FAOXC15NADx, VMH FAOXC15NADx
MetaNetX MNXR99293
